Pathway figure: Proposed mechanism underlying the anti-PD effect of epicoccin A
Paper: Epicoccin A Ameliorates PD-like Symptoms in Zebrafish: Enhancement of PINK1/Parkin-Dependent Mitophagy and Inhibition of Excessive Oxidative Stress. Haicheng Ye, et al. Mar Drugs. 2025 Apr;23(4). PMC12028493, F12
Automatic matches of the figure's words to Homo sapiens gene names (unchecked): GSS, CAT, GSTO2, PINK1, SOD1, SOD2, ATG7, ATG12, SESN2, PRKAA1, PPARGC1A, TSC1, MTOR, TUBA1B

Caption: The proposed mechanism underlying the anti-PD effect of epicoccin A. Epicoccin A co-treatments can reverse the abnormal expressions of genes related to neuronal development, contributing to the improvement of neuronal damage in PD. Co-treatments with epicoccin A improved the aberrant gene expressions in the mTOR/FoxO signaling pathway, which might activate pink1/parkin-dependent mitophagy. This process facilitated the degradation of damaged mitochondria and α-synuclein fibrils, thereby inhibiting the formation of LBs. Moreover, epicoccin A co-treatments can inhibit oxidative stress by reducing ROS accumulation, further enhancing mitophagy and consequently alleviating the onset and development of PD
